Disease: rheumatoid arthritis
Species: Mus musculus
Database: PhosphoSitePlus disease-associated sites

Proteins with increased modification (1):
- Ptpn6 (protein tyrosine phosphatase, non-receptor type 6): S591-p increased (biomarker of lupus nephritis activity); PMID 28811476
